One subsystem of iSFxv_1172, a genome-scale metabolic model of Shigella flexneri 2002017: 298 reactions and 191 genes (part 2 of 2).

153. L-alanyl-L-glutamate transport in via proton symport (periplasm)
   L-alanine-L-glutamate [periplasm] + H+ [periplasm] -> L-alanine-L-glutamate [cytosol] + H+ [cytosol]
   Genes: tppB [SFxv_1861] or yhiP [SFxv_3843] or ybgH [SFxv_0648]

154. Lactose transport via proton aniport (periplasm)
   H+ [periplasm] + Lactose [cytosol] -> H+ [cytosol] + Lactose [periplasm]
   Genes: setB [SFxv_2488] or setA [SFxv_0069] or ydeA [SFxv_1756]

155. L-leucine transport via ABC system (periplasm)
   ATP [cytosol] + H2O [cytosol] + L-Leucine [periplasm] -> ADP [cytosol] + H+ [cytosol] + L-Leucine [cytosol] + Phosphate [cytosol]
   Genes: (livF [SFxv_3788] and livG [SFxv_3789] and livH [SFxv_3791] and livJ [SFxv_3794] and livM [SFxv_3790]) or (livF [SFxv_3788] and livG [SFxv_3789] and livH [SFxv_3791] and livK [SFxv_3792] and livM [SFxv_3790])

156. L-leucine reversible transport via proton symport (periplasm)
   H+ [periplasm] + L-Leucine [periplasm] <-> H+ [cytosol] + L-Leucine [cytosol]
   Genes: brnQ [SFxv_0378]

157. L-lactate reversible transport via proton symport (periplasm)
   H+ [periplasm] + L-Lactate [periplasm] <-> H+ [cytosol] + L-Lactate [cytosol]
   Genes: lldP [SFxv_3970] or glcA [SFxv_3308]

158. Lipoate transport via proton symport (periplasm)
   H+ [periplasm] + Lipoate [periplasm] -> H+ [cytosol] + Lipoate [cytosol]

159. Guanosine transport in via proton symport (periplasm)
   Guanosine [periplasm] + H+ [periplasm] -> Guanosine [cytosol] + H+ [cytosol]
   Genes: nupG [SFxv_3242]

160. L-Lyxose transport via proton symport (periplasm)
   H+ [periplasm] + L-Lyxose [periplasm] -> H+ [cytosol] + L-Lyxose [cytosol]
   Genes: rhaT [SFxv_4343]

161. D-Malate transport via proton symport (2 H) (periplasm)
   2 H+ [periplasm] + D-Malate [periplasm] -> 2 H+ [cytosol] + D-Malate [cytosol]
   Genes: dctA [SFxv_3881]

162. Mannose-6-phosphate transport via phosphate antiport (periplasm)
   D-Mannose 6-phosphate [periplasm] + 2 Phosphate [cytosol] -> D-Mannose 6-phosphate [cytosol] + 2 Phosphate [periplasm]
   Genes: uhpT [SFxv_4127]

163. 2-O-alpha-mannosyl-D-glycerate transport via PEP:Pyr PTS (periplasm)
   2(alpha-D-Mannosyl)-D-glycerate [periplasm] + Phosphoenolpyruvate [cytosol] -> 2(alpha-D-Mannosyl-6-phosphate)-D-glycerate [cytosol] + Pyruvate [cytosol]
   Genes: mngA [SFxv_0624] and ptsH [SFxv_2719] and ptsI [SFxv_2720]

164. D-mannose transport via PEP:Pyr PTS (periplasm)
   D-Mannose [periplasm] + Phosphoenolpyruvate [cytosol] -> D-Mannose 6-phosphate [cytosol] + Pyruvate [cytosol]
   Genes: manX [SFxv_1598] and manY [SFxv_1597] and manZ [SFxv_1596] and ptsH [SFxv_2719] and ptsI [SFxv_2720]

165. Maltohexaose transport via ABC system (periplasm)
   ATP [cytosol] + H2O [cytosol] + Maltohexaose [periplasm] -> ADP [cytosol] + H+ [cytosol] + Maltohexaose [cytosol] + Phosphate [cytosol]
   Genes: malE [SFxv_4547] and malF [SFxv_4548] and malG [SFxv_4549] and malK [SFxv_4546]

166. Maltopentaose transport via ABC system (periplasm)
   ATP [cytosol] + H2O [cytosol] + Maltopentaose [periplasm] -> ADP [cytosol] + H+ [cytosol] + Maltopentaose [cytosol] + Phosphate [cytosol]
   Genes: malE [SFxv_4547] and malF [SFxv_4548] and malG [SFxv_4549] and malK [SFxv_4546]

167. Maltotriose transport via ABC system (periplasm), EC 3.6.3
   ATP [cytosol] + H2O [cytosol] + Maltotriose [periplasm] -> ADP [cytosol] + H+ [cytosol] + Maltotriose [cytosol] + Phosphate [cytosol]
   Genes: malE [SFxv_4547] and malF [SFxv_4548] and malG [SFxv_4549] and malK [SFxv_4546]

168. Maltotetraose transport via ABC system (periplasm), EC 3.6.3
   ATP [cytosol] + H2O [cytosol] + Maltotetraose [periplasm] -> ADP [cytosol] + H+ [cytosol] + Maltotetraose [cytosol] + Phosphate [cytosol]
   Genes: malE [SFxv_4547] and malF [SFxv_4548] and malG [SFxv_4549] and malK [SFxv_4546]

169. Maltose transport via ABC system (periplasm), EC 3.6.3.19
   ATP [cytosol] + H2O [cytosol] + Maltose [periplasm] -> ADP [cytosol] + H+ [cytosol] + Maltose [cytosol] + Phosphate [cytosol]
   Genes: malE [SFxv_4547] and malF [SFxv_4548] and malG [SFxv_4549] and malK [SFxv_4546]

170. Maltose transport via PEP:Pyr PTS (periplasm)
   Maltose [periplasm] + Phosphoenolpyruvate [cytosol] -> Maltose 6'-phosphate [cytosol] + Pyruvate [cytosol]
   Genes: crr [SFxv_2721] and malX [SFxv_1847] and ptsH [SFxv_2719] and ptsI [SFxv_2720]

171. Methanol reversible transport via diffusion (periplasm)
   Methanol [periplasm] <-> Methanol [cytosol]
   Genes: none (spontaneous)

172. D-methionine transport via ABC system (periplasm)
   ATP [cytosol] + H2O [cytosol] + D-Methionine [periplasm] -> ADP [cytosol] + H+ [cytosol] + D-Methionine [cytosol] + Phosphate [cytosol]
   Genes: metI [SFxv_0199] and metN [SFxv_0200] and metQ [SFxv_0198]

173. L-methionine S-oxide transport via ABC system (periplasm)
   ATP [cytosol] + H2O [cytosol] + L-Methionine Sulfoxide [periplasm] -> ADP [cytosol] + H+ [cytosol] + L-Methionine Sulfoxide [cytosol] + Phosphate [cytosol]

174. L-methionine R-oxide transport via ABC system (periplasm)
   ATP [cytosol] + H2O [cytosol] + L-methionine-R-sulfoxide [periplasm] -> ADP [cytosol] + H+ [cytosol] + L-methionine-R-sulfoxide [cytosol] + Phosphate [cytosol]

175. L-methionine transport via ABC system (periplasm)
   ATP [cytosol] + H2O [cytosol] + L-Methionine [periplasm] -> ADP [cytosol] + H+ [cytosol] + L-Methionine [cytosol] + Phosphate [cytosol]
   Genes: metI [SFxv_0199] and metN [SFxv_0200] and metQ [SFxv_0198]

176. Mannitol transport via PEP:Pyr PTS (periplasm)
   D-Mannitol [periplasm] + Phosphoenolpyruvate [cytosol] -> D-Mannitol 1-phosphate [cytosol] + Pyruvate [cytosol]
   Genes: mtlA [SFxv_3960] and ptsH [SFxv_2719] and ptsI [SFxv_2720]

177. Manganese (Mn+2) transport in via proton symport (periplasm)
   H+ [periplasm] + Manganese [periplasm] -> H+ [cytosol] + Manganese [cytosol]
   Genes: mntH [SFxv_2704]

178. Nicotinic acid uptake (periplasm)
   Nicotinate [periplasm] -> Nicotinate [cytosol]

179. NMN permease (periplasm)
   NMN [periplasm] -> NMN [cytosol]
   Genes: pnuC [SFxv_0609]

180. NMN transport via NMN glycohydrolase (periplasm), EC 3.2.2.14
   H2O [cytosol] + NMN [periplasm] -> H+ [cytosol] + Nicotinamide [cytosol] + Alpha-D-Ribose 5-phosphate [cytosol]

181. Guanine transport in via proton symport (periplasm)
   Guanine [periplasm] + H+ [periplasm] -> Guanine [cytosol] + H+ [cytosol]
   Genes: yicE [SFxv_4022]

182. Guanine transport via diffusion (periplasm)
   Guanine [periplasm] <-> Guanine [cytosol]

183. H2O transport via diffusion (periplasm)
   H2O [periplasm] <-> H2O [cytosol]
   Genes: aqpZ [SFxv_0903] (can also be spontaneous)

184. H2s transport (periplasm)
   Hydrogen sulfide [cytosol] -> Hydrogen sulfide [periplasm]
   Genes: none (spontaneous)

185. Phosphatidate transport via ABC system (n-C18:0, periplasm)
   ATP [cytosol] + H2O [cytosol] + 1,2-dioctadecanoyl-sn-glycerol 3-phosphate [cytosol] -> ADP [cytosol] + H+ [cytosol] + 1,2-dioctadecanoyl-sn-glycerol 3-phosphate [periplasm] + Phosphate [cytosol]
   Genes: msbA [SFxv_0985]

186. Phosphatidate transport via ABC system (n-C18:1, periplasm)
   ATP [cytosol] + H2O [cytosol] + 1,2-dioctadec-11-enoyl-sn-glycerol 3-phosphate [cytosol] -> ADP [cytosol] + H+ [cytosol] + 1,2-dioctadec-11-enoyl-sn-glycerol 3-phosphate [periplasm] + Phosphate [cytosol]
   Genes: msbA [SFxv_0985]

187. Phenylacetaldehyde reversible transport via proton symport (periplasm)
   H+ [periplasm] + Phenylacetaldehyde [periplasm] <-> H+ [cytosol] + Phenylacetaldehyde [cytosol]

188. Hydrogen transport diffusion (periplasm)
   Hydrogen [periplasm] <-> Hydrogen [cytosol]
   Genes: none (spontaneous)

189. Orotate transport via proton symport (2 H) (periplasm)
   2 H+ [periplasm] + Orotate [periplasm] -> 2 H+ [cytosol] + Orotate [cytosol]
   Genes: dctA [SFxv_3881]

190. Phosphatidate transport via ABC system (n-C12:0, periplasm)
   ATP [cytosol] + H2O [cytosol] + 1,2-didodecanoyl-sn-glycerol 3-phosphate [cytosol] -> ADP [cytosol] + H+ [cytosol] + 1,2-didodecanoyl-sn-glycerol 3-phosphate [periplasm] + Phosphate [cytosol]
   Genes: msbA [SFxv_0985]

191. Phosphatidate transport via ABC system (n-C14:0, periplasm)
   ATP [cytosol] + H2O [cytosol] + 1,2-ditetradecanoyl-sn-glycerol 3-phosphate [cytosol] -> ADP [cytosol] + H+ [cytosol] + 1,2-ditetradecanoyl-sn-glycerol 3-phosphate [periplasm] + Phosphate [cytosol]
   Genes: msbA [SFxv_0985]

192. Phosphatidate transport via ABC system (n-C14:1, periplasm)
   ATP [cytosol] + H2O [cytosol] + 1,2-ditetradec-7-enoyl-sn-glycerol 3-phosphate [cytosol] -> ADP [cytosol] + H+ [cytosol] + 1,2-ditetradec-7-enoyl-sn-glycerol 3-phosphate [periplasm] + Phosphate [cytosol]
   Genes: msbA [SFxv_0985]

193. Phosphatidate transport via ABC system (n-C16:0, periplasm)
   ATP [cytosol] + H2O [cytosol] + 1,2-dihexadecanoyl-sn-glycerol 3-phosphate [cytosol] -> ADP [cytosol] + H+ [cytosol] + 1,2-dihexadecanoyl-sn-glycerol 3-phosphate [periplasm] + Phosphate [cytosol]
   Genes: msbA [SFxv_0985]

194. Phosphatidate transport via ABC system (n-C16:1, periplasm)
   ATP [cytosol] + H2O [cytosol] + 1,2-dihexadec-9-enoyl-sn-glycerol 3-phosphate [cytosol] -> ADP [cytosol] + H+ [cytosol] + 1,2-dihexadec-9-enoyl-sn-glycerol 3-phosphate [periplasm] + Phosphate [cytosol]
   Genes: msbA [SFxv_0985]

195. Phosphatidylethanolamine transport via ABC system (n-C12:0, periplasm)
   ATP [cytosol] + H2O [cytosol] + Phosphatidylethanolamine (didodecanoyl, n-C12:0) [cytosol] -> ADP [cytosol] + H+ [cytosol] + Phosphatidylethanolamine (didodecanoyl, n-C12:0) [periplasm] + Phosphate [cytosol]
   Genes: msbA [SFxv_0985]

196. Phosphatidylethanolamine transport via ABC system (n-C14:0, periplasm)
   ATP [cytosol] + H2O [cytosol] + Phosphatidylethanolamine (ditetradecanoyl, n-C14:0) [cytosol] -> ADP [cytosol] + H+ [cytosol] + Phosphatidylethanolamine (ditetradecanoyl, n-C14:0) [periplasm] + Phosphate [cytosol]
   Genes: msbA [SFxv_0985]

197. Phosphatidylethanolamine transport via ABC system (n-C14:1, periplasm)
   ATP [cytosol] + H2O [cytosol] + Phosphatidylethanolamine (ditetradec-7-enoyl, n-C14:1) [cytosol] -> ADP [cytosol] + H+ [cytosol] + Phosphatidylethanolamine (ditetradec-7-enoyl, n-C14:1) [periplasm] + Phosphate [cytosol]
   Genes: msbA [SFxv_0985]

198. Phosphatidylethanolamine transport via ABC system (n-C16:0, periplasm)
   ATP [cytosol] + H2O [cytosol] + Phosphatidylethanolamine (dihexadecanoyl, n-C16:0) [cytosol] -> ADP [cytosol] + H+ [cytosol] + Phosphatidylethanolamine (dihexadecanoyl, n-C16:0) [periplasm] + Phosphate [cytosol]
   Genes: msbA [SFxv_0985]

199. Phosphatidylethanolamine transport via ABC system (n-C16:1, periplasm)
   ATP [cytosol] + H2O [cytosol] + Phosphatidylethanolamine (dihexadec-9enoyl, n-C16:1) [cytosol] -> ADP [cytosol] + H+ [cytosol] + Phosphatidylethanolamine (dihexadec-9enoyl, n-C16:1) [periplasm] + Phosphate [cytosol]
   Genes: msbA [SFxv_0985]

200. Phosphatidylethanolamine transport via ABC system (n-C18:0, periplasm)
   ATP [cytosol] + H2O [cytosol] + Phosphatidylethanolamine (dioctadecanoyl, n-C18:0) [cytosol] -> ADP [cytosol] + H+ [cytosol] + Phosphatidylethanolamine (dioctadecanoyl, n-C18:0) [periplasm] + Phosphate [cytosol]
   Genes: msbA [SFxv_0985]

201. Phosphatidylglycerophosphate transport via ABC system (n-C14:0, periplasm)
   ATP [cytosol] + H2O [cytosol] + Phosphatidylglycerophosphate (ditetradecanoyl, n-C14:0) [cytosol] -> ADP [cytosol] + H+ [cytosol] + Phosphatidylglycerophosphate (ditetradecanoyl, n-C14:0) [periplasm] + Phosphate [cytosol]
   Genes: msbA [SFxv_0985]

202. Phosphatidylglycerophosphate transport via ABC system (n-C14:1, periplasm)
   ATP [cytosol] + H2O [cytosol] + Phosphatidylglycerophosphate (ditetradec-7-enoyl, n-C14:1) [cytosol] -> ADP [cytosol] + H+ [cytosol] + Phosphatidylglycerophosphate (ditetradec-7-enoyl, n-C14:1) [periplasm] + Phosphate [cytosol]
   Genes: msbA [SFxv_0985]

203. Phosphatidylglycerophosphate transport via ABC system (n-C16:0, periplasm)
   ATP [cytosol] + H2O [cytosol] + Phosphatidylglycerophosphate (dihexadecanoyl, n-C16:0) [cytosol] -> ADP [cytosol] + H+ [cytosol] + Phosphatidylglycerophosphate (dihexadecanoyl, n-C16:0) [periplasm] + Phosphate [cytosol]
   Genes: msbA [SFxv_0985]

204. Phosphatidylglycerophosphate transport via ABC system (n-C16:1, periplasm)
   ATP [cytosol] + H2O [cytosol] + Phosphatidylglycerophosphate (dihexadec-9-enoyl, n-C16:1) [cytosol] -> ADP [cytosol] + H+ [cytosol] + Phosphatidylglycerophosphate (dihexadec-9-enoyl, n-C16:1) [periplasm] + Phosphate [cytosol]
   Genes: msbA [SFxv_0985]

205. Phosphatidylethanolamine transport via ABC system (n-C18:1, periplasm)
   ATP [cytosol] + H2O [cytosol] + Phosphatidylethanolamine (dioctadec-11-enoyl, n-C18:1) [cytosol] -> ADP [cytosol] + H+ [cytosol] + Phosphatidylethanolamine (dioctadec-11-enoyl, n-C18:1) [periplasm] + Phosphate [cytosol]
   Genes: msbA [SFxv_0985]

206. Phosphatidylglycerol transport via ABC system (n-C12:0, periplasm)
   ATP [cytosol] + H2O [cytosol] + Phosphatidylglycerol (didodecanoyl, n-C12:0) [cytosol] -> ADP [cytosol] + H+ [cytosol] + Phosphatidylglycerol (didodecanoyl, n-C12:0) [periplasm] + Phosphate [cytosol]
   Genes: msbA [SFxv_0985]

207. Phosphatidylglycerophosphate transport via ABC system (n-C18:0, periplasm)
   ATP [cytosol] + H2O [cytosol] + Phosphatidylglycerophosphate (dioctadecanoyl, n-C18:0) [cytosol] -> ADP [cytosol] + H+ [cytosol] + Phosphatidylglycerophosphate (dioctadecanoyl, n-C18:0) [periplasm] + Phosphate [cytosol]
   Genes: msbA [SFxv_0985]

208. Phosphatidylglycerophosphate transport via ABC system (n-C18:1, periplasm)
   ATP [cytosol] + H2O [cytosol] + Phosphatidylglycerophosphate (dioctadec-11-enoyl, n-C18:1) [cytosol] -> ADP [cytosol] + H+ [cytosol] + Phosphatidylglycerophosphate (dioctadec-11-enoyl, n-C18:1) [periplasm] + Phosphate [cytosol]
   Genes: msbA [SFxv_0985]

209. Phosphatidylglycerol transport via ABC system (n-C14:0, periplasm)
   ATP [cytosol] + H2O [cytosol] + Phosphatidylglycerol (ditetradecanoyl, n-C14:0) [cytosol] -> ADP [cytosol] + H+ [cytosol] + Phosphatidylglycerol (ditetradecanoyl, n-C14:0) [periplasm] + Phosphate [cytosol]
   Genes: msbA [SFxv_0985]

210. Phosphatidylglycerol transport via ABC system (n-C14:1, periplasm)
   ATP [cytosol] + H2O [cytosol] + Phosphatidylglycerol (ditetradec-7-enoyl, n-C14:1) [cytosol] -> ADP [cytosol] + H+ [cytosol] + Phosphatidylglycerol (ditetradec-7-enoyl, n-C14:1) [periplasm] + Phosphate [cytosol]
   Genes: msbA [SFxv_0985]

211. Phosphatidylglycerol transport via ABC system (n-C16:0, periplasm)
   ATP [cytosol] + H2O [cytosol] + Phosphatidylglycerol (dihexadecanoyl, n-C16:0) [cytosol] -> ADP [cytosol] + H+ [cytosol] + Phosphatidylglycerol (dihexadecanoyl, n-C16:0) [periplasm] + Phosphate [cytosol]
   Genes: msbA [SFxv_0985]

212. Phosphatidylglycerol transport via ABC system (n-C16:1, periplasm)
   ATP [cytosol] + H2O [cytosol] + Phosphatidylglycerol (dihexadec-9-enoyl, n-C16:1) [cytosol] -> ADP [cytosol] + H+ [cytosol] + Phosphatidylglycerol (dihexadec-9-enoyl, n-C16:1) [periplasm] + Phosphate [cytosol]
   Genes: msbA [SFxv_0985]

213. Phosphatidylglycerol transport via ABC system (n-C18:0, periplasm)
   ATP [cytosol] + H2O [cytosol] + Phosphatidylglycerol (dioctadecanoyl, n-C18:0) [cytosol] -> ADP [cytosol] + H+ [cytosol] + Phosphatidylglycerol (dioctadecanoyl, n-C18:0) [periplasm] + Phosphate [cytosol]
   Genes: msbA [SFxv_0985]

214. Phosphatidylglycerol transport via ABC system (n-C18:1, periplasm)
   ATP [cytosol] + H2O [cytosol] + Phosphatidylglycerol (dioctadec-11-enoyl, n-C18:1) [cytosol] -> ADP [cytosol] + H+ [cytosol] + Phosphatidylglycerol (dioctadec-11-enoyl, n-C18:1) [periplasm] + Phosphate [cytosol]
   Genes: msbA [SFxv_0985]

215. Phosphatidylglycerophosphate transport via ABC system (n-C12:0, periplasm)
   ATP [cytosol] + H2O [cytosol] + Phosphatidylglycerophosphate (didodecanoyl, n-C12:0) [cytosol] -> ADP [cytosol] + H+ [cytosol] + Phosphatidylglycerophosphate (didodecanoyl, n-C12:0) [periplasm] + Phosphate [cytosol]
   Genes: msbA [SFxv_0985]

216. Protoheme transport via ABC system (periplasm), EC 3.6.3.41
   ATP [cytosol] + H2O [cytosol] + Protoheme [cytosol] -> ADP [cytosol] + H+ [cytosol] + Protoheme [periplasm] + Phosphate [cytosol]
   Genes: ccmA [SFxv_2519] and ccmB [SFxv_2518] and ccmC [SFxv_2517] and ccmD and ccmE [SFxv_2516]

217. L-Prolinylglycine (Pro-Gly) transport via ABC system (periplasm)
   ATP [cytosol] + H2O [cytosol] + L-Prolinylglycine [periplasm] -> ADP [cytosol] + H+ [cytosol] + Phosphate [cytosol] + L-Prolinylglycine [cytosol]
   Genes: dppA [SFxv_3902] and dppB [SFxv_3900] and dppC [SFxv_3899] and dppD [SFxv_3898] and dppF [SFxv_3897]

218. L-phenylalanine reversible transport via proton symport (periplasm)
   H+ [periplasm] + L-Phenylalanine [periplasm] <-> H+ [cytosol] + L-Phenylalanine [cytosol]
   Genes: SFxv_1960 or aroP [SFxv_0115] or pheP [SFxv_0535]

219. L-proline transport via ABC system (periplasm)
   ATP [cytosol] + H2O [cytosol] + L-Proline [periplasm] -> ADP [cytosol] + H+ [cytosol] + Phosphate [cytosol] + L-Proline [cytosol]
   Genes: proV [SFxv_2967] and proW [SFxv_2968] and proX [SFxv_2969]

220. L-proline reversible transport via proton symport (periplasm)
   H+ [periplasm] + L-Proline [periplasm] <-> H+ [cytosol] + L-Proline [cytosol]
   Genes: proP [SFxv_4486]

221. Quinate transport (periplasm)
   Quinate [periplasm] <-> Quinate [cytosol]

222. Putrescine transport via ABC system (periplasm), EC 3.6.3.31
   ATP [cytosol] + H2O [cytosol] + Putrescine [periplasm] -> ADP [cytosol] + H+ [cytosol] + Phosphate [cytosol] + Putrescine [cytosol]
   Genes: (potF [SFxv_0876] and potG [SFxv_0877] and potH [SFxv_0878] and potI [SFxv_0879]) or (potA [SFxv_1281] and potB [SFxv_1280] and potC [SFxv_1279] and potD [SFxv_1278])

223. Putrescine/ornithine antiporter (periplasm)
   Ornithine [cytosol] + Putrescine [periplasm] <-> Ornithine [periplasm] + Putrescine [cytosol]
   Genes: potE [SFxv_0666]

224. Arginine/ornithine antiporter (periplasm)
   L-Arginine [periplasm] + Ornithine [cytosol] <-> L-Arginine [cytosol] + Ornithine [periplasm]
   Genes: ydgI [SFxv_1822]

225. Arginine/agmatine antiport (periplasm)
   Agmatine [cytosol] + L-Arginine [periplasm] <-> Agmatine [periplasm] + L-Arginine [cytosol]
   Genes: adiC [SFxv_4482]

226. L-arginine transport out via proton antiport (cytoplasm to periplasm)
   L-Arginine [cytosol] + H+ [periplasm] -> L-Arginine [periplasm] + H+ [cytosol]
   Genes: argO [SFxv_3187]

227. L-arginine transport via ABC system (periplasm), EC 3.6.3.21
   L-Arginine [periplasm] + ATP [cytosol] + H2O [cytosol] -> ADP [cytosol] + L-Arginine [cytosol] + H+ [cytosol] + Phosphate [cytosol]
   Genes: (argT [SFxv_2631] and hisM [SFxv_2628] and hisP [SFxv_2627] and hisQ [SFxv_2629]) or (artI [SFxv_0885] and artJ [SFxv_0882] and artM [SFxv_0883] and artP [SFxv_0886] and artQ [SFxv_0884])

228. Ornithine transport via ABC system (periplasm), EC 3.6.3.21
   ATP [cytosol] + H2O [cytosol] + Ornithine [periplasm] -> ADP [cytosol] + H+ [cytosol] + Ornithine [cytosol] + Phosphate [cytosol]
   Genes: argT [SFxv_2631] and hisM [SFxv_2628] and hisP [SFxv_2627] and hisQ [SFxv_2629]

229. Putrescine transport in via proton symport
   H+ [periplasm] + Putrescine [periplasm] -> H+ [cytosol] + Putrescine [cytosol]
   Genes: puuP [SFxv_1474] or potE [SFxv_0666]

230. Pyridoxamine import
   Pyridoxamine [periplasm] -> Pyridoxamine [cytosol]

231. Pyridoxine import
   Pyridoxine [periplasm] -> Pyridoxine [cytosol]

232. Pyridoxal import
   Pyridoxal [periplasm] -> Pyridoxal [cytosol]

233. L-rhamnose transport via proton symport (periplasm)
   H+ [periplasm] + L-Rhamnose [periplasm] -> H+ [cytosol] + L-Rhamnose [cytosol]
   Genes: rhaT [SFxv_4343]

234. L-serine reversible transport via proton symport (periplasm)
   H+ [periplasm] + L-Serine [periplasm] <-> H+ [cytosol] + L-Serine [cytosol]
   Genes: sdaC [SFxv_3082] or tdcC [SFxv_3463]

235. L-serine via sodium symport (periplasm)
   Sodium [periplasm] + L-Serine [periplasm] -> Sodium [cytosol] + L-Serine [cytosol]
   Genes: sstT [SFxv_3436]

236. Sucrose transport via PEP:Pyr  (periplasm)
   Phosphoenolpyruvate [cytosol] + Sucrose [periplasm] -> Pyruvate [cytosol] + Sucrose 6-phosphate [cytosol]
   Genes: crr [SFxv_2721] and murP [SFxv_2734] and ptsH [SFxv_2719] and ptsI [SFxv_2720]

237. D-tartrate transport via proton symport (3 H) (periplasm)
   3 H+ [periplasm] + D-tartrate [periplasm] -> 3 H+ [cytosol] + D-tartrate [cytosol]
   Genes: dcuB [SFxv_4474]

238. Taurine transport via ABC system (periplasm), EC 3.6.3.36
   ATP [cytosol] + H2O [cytosol] + Taurine [periplasm] -> ADP [cytosol] + H+ [cytosol] + Phosphate [cytosol] + Taurine [cytosol]
   Genes: tauA [SFxv_0267] and tauB [SFxv_0266] and tauC [SFxv_0265]

239. Thymidine transport in via proton symport (periplasm)
   H+ [periplasm] + Thymidine [periplasm] -> H+ [cytosol] + Thymidine [cytosol]
   Genes: nupC [SFxv_2705] or nupG [SFxv_3242]

240. Thiamine transport via ABC system (periplasm)
   ATP [cytosol] + H2O [cytosol] + Thiamin [periplasm] -> ADP [cytosol] + H+ [cytosol] + Phosphate [cytosol] + Thiamin [cytosol]
   Genes: tbpA [SFxv_0065] and thiP [SFxv_0064] and thiQ [SFxv_0063]

241. Thiol:disulfide reductase (DsbC)
   Protein disulfide isomerase II (oxidized) [periplasm] + Fused thiol:disulfide interchange protein (reduced) [cytosol] -> Protein disulfide isomerase II (reduced) [periplasm] + Fused thiol:disulfide interchange protein (oxidized) [cytosol]
   Genes: dsbC [SFxv_3158] and dipZ [SFxv_4679]

242. Thiol:disulfide reductase (DsbG)
   Fused thiol:disulfide interchange protein (reduced) [cytosol] + Periplasmic disulfide isomerase/thiol-disulphide oxidase (oxidized) [periplasm] -> Fused thiol:disulfide interchange protein (oxidized) [cytosol] + Periplasmic disulfide isomerase/thiol-disulphide oxidase (reduced) [periplasm]
   Genes: dipZ [SFxv_4679] and dsbG [SFxv_0576]

243. Thymine transport out via proton antiport (periplasm)
   H+ [periplasm] + Thymine [cytosol] -> H+ [cytosol] + Thymine [periplasm]

244. Pantothenate sodium symporter (periplasm)
   Sodium [periplasm] + (R)-Pantothenate [periplasm] -> Sodium [cytosol] + (R)-Pantothenate [cytosol]
   Genes: panF [SFxv_3609]

245. L-tyrosine reversible transport via proton symport (periplasm)
   H+ [periplasm] + L-Tyrosine [periplasm] <-> H+ [cytosol] + L-Tyrosine [cytosol]
   Genes: SFxv_1960 or tyrP [SFxv_2181] or aroP [SFxv_0115] or pheP [SFxv_0535]

246. L-tryptophan reversible transport via proton symport (periplasm)
   H+ [periplasm] + L-Tryptophan [periplasm] <-> H+ [cytosol] + L-Tryptophan [cytosol]
   Genes: mtr [SFxv_3514] or tnaB [SFxv_4080] or SFxv_1960 or aroP [SFxv_0115]

247. Uracil transport in via proton symport (periplasm)
   H+ [periplasm] + Uracil [periplasm] -> H+ [cytosol] + Uracil [cytosol]
   Genes: uraA [SFxv_2795]

248. Uracil transport in via proton symport (periplasm)
   H+ [periplasm] + Uracil [periplasm] <-> H+ [cytosol] + Uracil [cytosol]
   Genes: rutG [SFxv_1095]

249. Urea transport via facilitate diffusion (periplasm)
   Urea [periplasm] <-> Urea [cytosol]
   Genes: glpF [SFxv_4366]

250. Uridine transport in via proton symport (periplasm)
   H+ [periplasm] + Uridine [periplasm] -> H+ [cytosol] + Uridine [cytosol]
   Genes: nupC [SFxv_2705] or nupG [SFxv_3242]

251. L-valine transport via ABC system (periplasm)
   ATP [cytosol] + H2O [cytosol] + L-Valine [periplasm] -> ADP [cytosol] + H+ [cytosol] + Phosphate [cytosol] + L-Valine [cytosol]
   Genes: livF [SFxv_3788] and livG [SFxv_3789] and livH [SFxv_3791] and livJ [SFxv_3794] and livM [SFxv_3790]

252. L-valine reversible transport via proton symport (periplasm)
   H+ [periplasm] + L-Valine [periplasm] <-> H+ [cytosol] + L-Valine [cytosol]
   Genes: brnQ [SFxv_0378] or (ygaH [SFxv_2973] and ygaZ [SFxv_2972])

253. Xanthine transport in via proton symport (periplasm)
   H+ [periplasm] + Xanthine [periplasm] -> H+ [cytosol] + Xanthine [cytosol]
   Genes: yicE [SFxv_4022]

254. Xanthine reversible transport (periplasm)
   Xanthine [periplasm] <-> Xanthine [cytosol]

255. Propanal transport via channel (periplasm)
   Propanal [cytosol] <-> Propanal [periplasm]

256. D-xylose transport in via proton symport (periplasm)
   H+ [periplasm] + D-Xylose [periplasm] -> H+ [cytosol] + D-Xylose [cytosol]
   Genes: xylE [SFxv_4550]

257. Hexanoate transport via proton symport, reversible (periplasm)
   H+ [periplasm] + Hexanoate (n-C6:0) [periplasm] <-> H+ [cytosol] + Hexanoate (n-C6:0) [cytosol]

258. 4-hydroxy-L-threonine transport
   4-Hydroxy-L-threonine [periplasm] + H+ [periplasm] <-> 4-Hydroxy-L-threonine [cytosol] + H+ [cytosol]
   Genes: tdcC [SFxv_3463]

259. 3-phenylpropionate transport via proton symport, reversible (periplasm)
   H+ [periplasm] + Phenylpropanoate [periplasm] <-> H+ [cytosol] + Phenylpropanoate [cytosol]
   Genes: hcaT [SFxv_2839]

260. 1-deoxy-d-xyluose transport
   1-deoxy-D-xylulose [periplasm] + H+ [periplasm] -> 1-deoxy-D-xylulose [cytosol] + H+ [cytosol]

261. N-Acetyl-D-galactosamine transport via PEP:Pyr PTS  (periplasm)
   N-Acetyl-D-galactosamine [periplasm] + Phosphoenolpyruvate [cytosol] -> N Acetyl D galactosamine 6 phosphate [cytosol] + Pyruvate [cytosol]
   Genes: agaV [SFxv_3479] and SFxv_3480 and SFxv_3480 and SFxv_3481 and SFxv_3482

262. L-arabinose transport via proton symport (periplasm)
   L-Arabinose [periplasm] + H+ [periplasm] <-> L-Arabinose [cytosol] + H+ [cytosol]
   Genes: araE [SFxv_3125]

263. L-arabinose transport via proton antiport (periplasm)
   L-Arabinose [cytosol] + H+ [periplasm] -> L-Arabinose [periplasm] + H+ [cytosol]
   Genes: ydeA [SFxv_1756]

264. Lysine/Cadaverine antiporter (periplasm)
   1,5-Diaminopentane [cytosol] + H+ [periplasm] + L-Lysine [periplasm] -> 1,5-Diaminopentane [periplasm] + H+ [cytosol] + L-Lysine [cytosol]
   Genes: SFxv_4675

265. L-lysine transport out via proton antiport (cytoplasm to periplasm)
   H+ [periplasm] + L-Lysine [cytosol] -> H+ [cytosol] + L-Lysine [periplasm]
   Genes: argO [SFxv_3187]

266. L-lysine transport via ABC system (periplasm), EC 3.6.3.21
   ATP [cytosol] + H2O [cytosol] + L-Lysine [periplasm] -> ADP [cytosol] + H+ [cytosol] + L-Lysine [cytosol] + Phosphate [cytosol]
   Genes: argT [SFxv_2631] and hisM [SFxv_2628] and hisP [SFxv_2627] and hisQ [SFxv_2629]

267. L-lysine transport in via proton symport (periplasm)
   H+ [periplasm] + L-Lysine [periplasm] -> H+ [cytosol] + L-Lysine [cytosol]
   Genes: lysP [SFxv_2474]

268. L-carnitine/D-carnitine antiporter (periplasm)
   D-Carnitine [cytosol] + L-Carnitine [periplasm] -> D-Carnitine [periplasm] + L-Carnitine [cytosol]
   Genes: caiT [SFxv_0038]

269. D-carnitine transport via ABC system (periplasm)
   ATP [cytosol] + D-Carnitine [periplasm] + H2O [cytosol] -> ADP [cytosol] + D-Carnitine [cytosol] + H+ [cytosol] + Phosphate [cytosol]
   Genes: proV [SFxv_2967] and proW [SFxv_2968] and proX [SFxv_2969]

270. D-carnitine outward transport (H+ antiport)
   D-Carnitine [periplasm] + H+ [periplasm] <-> D-Carnitine [cytosol] + H+ [cytosol]
   Genes: proP [SFxv_4486]

271. L-cysteine export via ABC system (cytoplasm to periplasm), EC 3.6.3.21
   ATP [cytosol] + L-Cysteine [cytosol] + H2O [cytosol] -> ADP [cytosol] + L-Cysteine [periplasm] + H+ [cytosol] + Phosphate [cytosol]
   Genes: cydC [SFxv_0915] and cydD [SFxv_0916]

272. L-cysteine uptake via ABC system (periplasm), EC 3.6.3.21
   ATP [cytosol] + L-Cysteine [periplasm] + H2O [cytosol] -> ADP [cytosol] + L-Cysteine [cytosol] + H+ [cytosol] + Phosphate [cytosol]

273. L-cysteine export via facilitated transport
   L-Cysteine [cytosol] -> L-Cysteine [periplasm]
   Genes: eamB [SFxv_2897] or eamA [SFxv_1751]

274. Formate transport via proton symport (uptake only, periplasm)
   Formate [periplasm] + H+ [periplasm] -> Formate [cytosol] + H+ [cytosol]
   Genes: focA [SFxv_0974]

275. Formate transport via diffusion (cytoplasm to periplasm)
   Formate [cytosol] -> Formate [periplasm]
   Genes: focA [SFxv_0974]

276. Malate transport via proton symport (2 H) (periplasm)
   2 H+ [periplasm] + L-Malate [periplasm] -> 2 H+ [cytosol] + L-Malate [cytosol]
   Genes: dctA [SFxv_3881]

277. L-malate transport out via proton antiport (periplasm)
   H+ [periplasm] + L-Malate [cytosol] -> H+ [cytosol] + L-Malate [periplasm]

278. Malate transport via proton symport (3 H) (periplasm)
   3 H+ [periplasm] + L-Malate [periplasm] -> 3 H+ [cytosol] + L-Malate [cytosol]
   Genes: dcuB [SFxv_4474] or dcuA [SFxv_4681]

279. Succinate:malate antiporter (periplasm)
   L-Malate [periplasm] + Succinate [cytosol] -> L-Malate [cytosol] + Succinate [periplasm]
   Genes: dcuA [SFxv_4681] or dcuB [SFxv_4474] or dcuC [SFxv_0726] Closed in the default model.

280. Succinate transport via proton symport (2 H) (periplasm)
   2 H+ [periplasm] + Succinate [periplasm] -> 2 H+ [cytosol] + Succinate [cytosol]
   Genes: dctA [SFxv_3881]

281. Succinate:aspartate antiporter (periplasm)
   L-Aspartate [periplasm] + Succinate [cytosol] -> L-Aspartate [cytosol] + Succinate [periplasm]
   Genes: dcuA [SFxv_4681] or dcuB [SFxv_4474] or dcuC [SFxv_0726] Closed in the default model.

282. Succintate transport via proton symport (3 H) (periplasm)
   3 H+ [periplasm] + Succinate [periplasm] -> 3 H+ [cytosol] + Succinate [cytosol]
   Genes: dcuB [SFxv_4474] or dcuA [SFxv_4681]

283. Succinate transport out via proton antiport (periplasm)
   H+ [periplasm] + Succinate [cytosol] -> H+ [cytosol] + Succinate [periplasm]

284. Tartrate/succinate antiporter (periplasm)
   Succinate [cytosol] + L-tartrate [periplasm] <-> Succinate [periplasm] + L-tartrate [cytosol]
   Genes: ttdT [SFxv_3409]

285. Succinate:fumarate antiporter (periplasm)
   Fumarate [periplasm] + Succinate [cytosol] -> Fumarate [cytosol] + Succinate [periplasm]
   Genes: dcuB [SFxv_4474] or dcuC [SFxv_0726] or dcuA [SFxv_4681] Closed in the default model.

286. Succinate:D-tartrate antiporter (periplasm)
   Succinate [cytosol] + D-tartrate [periplasm] -> Succinate [periplasm] + D-tartrate [cytosol]
   Genes: dcuB [SFxv_4474] Closed in the default model.

287. Glutathione export via ABC system (cytoplasm to periplasm)
   ATP [cytosol] + Reduced glutathione [cytosol] + H2O [cytosol] -> ADP [cytosol] + Reduced glutathione [periplasm] + H+ [cytosol] + Phosphate [cytosol]
   Genes: cydC [SFxv_0915] and cydD [SFxv_0916]

288. Reduced glutathione via ABC system (periplasm)
   ATP [cytosol] + Reduced glutathione [periplasm] + H2O [cytosol] -> ADP [cytosol] + Reduced glutathione [cytosol] + H+ [cytosol] + Phosphate [cytosol]
   Genes: gsiA [SFxv_0849] and gsiB [SFxv_0850] and gsiC [SFxv_0851] and gsiD [SFxv_0852]

289. Melibiose transport in via symport (periplasm)
   H+ [periplasm] + Melibiose [periplasm] -> H+ [cytosol] + Melibiose [cytosol]
   Genes: melB [SFxv_4477]

290. Melibiose transport in via antiport (periplasm)
   H+ [periplasm] + Melibiose [cytosol] -> H+ [cytosol] + Melibiose [periplasm]
   Genes: ydeA [SFxv_1756]

291. Spermidine transport via ABC system (periplasm), EC 3.6.3.31
   ATP [cytosol] + H2O [cytosol] + Spermidine [periplasm] -> ADP [cytosol] + H+ [cytosol] + Phosphate [cytosol] + Spermidine [cytosol]
   Genes: potA [SFxv_1281] and potB [SFxv_1280] and potC [SFxv_1279] and potD [SFxv_1278]

292. Spermidine transport out via proton antiport (periplasm)
   H+ [periplasm] + Spermidine [cytosol] -> H+ [cytosol] + Spermidine [periplasm]
   Genes: mdtI [SFxv_1816] and mdtJ [SFxv_1817]

293. L-threonine transport via ABC system (periplasm)
   ATP [cytosol] + H2O [cytosol] + L-Threonine [periplasm] -> ADP [cytosol] + H+ [cytosol] + Phosphate [cytosol] + L-Threonine [cytosol]
   Genes: livF [SFxv_3788] and livG [SFxv_3789] and livH [SFxv_3791] and livJ [SFxv_3794] and livM [SFxv_3790]

294. L-threonine efflux transport via proton antiport (periplasm)
   H+ [periplasm] + L-Threonine [cytosol] -> H+ [cytosol] + L-Threonine [periplasm]
   Genes: rhtA [SFxv_0832] or rhtC [SFxv_4252]

295. L-threonine reversible transport via proton symport (periplasm)
   H+ [periplasm] + L-Threonine [periplasm] <-> H+ [cytosol] + L-Threonine [cytosol]
   Genes: tdcC [SFxv_3463]

296. L-threonine  via sodium symport (periplasm)
   Sodium [periplasm] + L-Threonine [periplasm] -> Sodium [cytosol] + L-Threonine [cytosol]
   Genes: sstT [SFxv_3436]

297. D-arabinose transport via proton symport (periplasm)
   D Arabinose [periplasm] + H+ [periplasm] <-> D Arabinose [cytosol] + H+ [cytosol]
   Genes: araE [SFxv_3125]

298. D-arabinose transport via proton antiport (periplasm)
   D Arabinose [cytosol] + H+ [periplasm] -> D Arabinose [periplasm] + H+ [cytosol]
   Genes: ydeA [SFxv_1756]

Subsystem: Transport, Inner Membrane